formaldehyde:NAD+ oxidoreductase
KEGG reaction R00604

Equation:
Formaldehyde + NAD+ + H2O <=> Formate + NADH + H+

Compounds:
H2O (C00001, H2O)
NAD+ (C00003, C21H28N7O14P2)
NADH (C00004, C21H29N7O14P2)
Formate (C00058, CH2O2)
Formaldehyde (C00067, CH2O)
H+ (C00080, H)

Substrate-product pairs:
NAD+ / NADH (RC00001)
Formate / Formaldehyde (RC00188)

Pathways:
Chloroalkane and chloroalkene degradation (map00625)
Methane metabolism (map00680)
Metabolic pathways (map01100)
Microbial metabolism in diverse environments (map01120)
Carbon metabolism (map01200)

Enzymes:
formaldehyde dehydrogenase (EC 1.2.1.46)

Orthologs:
glutathione-independent formaldehyde dehydrogenase (fdhA, K00148)

Cross-references:
RHEA: 16428
